3,4-dihydroxy-2-methyl-4-farnesyl-3H-quinolin-1-ium-1-olate (cpd36035) in ModelSEED biochemistry

formula C25H35NO3, charge 0, mass 397.556; SMILES CC(C)=CCC/C(C)=C/CC/C(C)=C/CC1(O)c2ccccc2[N+]([O-])=C(C)C1O; InChIKey QONKLYKAMCVBLM-YEFHWUCQSA-N

Synonyms: 2-methyl-1-oxo-4-[(2E,6E)-3,7,11-trimethyldodeca-2,6,10-trien-1-yl]-3,4-dihydro-1lambda(5)-quinoline-3,4-diol; 3,4-dihydroxy-2-methyl-1-oxo-4-[(2E,6E)-farnesyl]-3,4-dihydroquinoline 1-oxide; 4-farnesyl-2-methyl-1-oxo-3,4-dihydroquinoline-3,4-diol

MetaCyc CPD-18736; ChEBI 90786

Consumed in:
- NAD-P-OR-NOP + 3,4-dihydroxy-2-methyl-4-farnesyl-3H-quinolin-1-ium-1-olate <=> H+ + NADH-P-OR-NOP + 4-hydroxy-2-methyl-3-oxo-4-farnesyl-3,4-dihydroquinoline-1-oxide (rxn44308)
- 3,4-dihydroxy-2-methyl-4-farnesyl-3H-quinolin-1-ium-1-olate => H2O + H+ + aurachin B (rxn46554)
- NAD + 3,4-dihydroxy-2-methyl-4-farnesyl-3H-quinolin-1-ium-1-olate <=> NADH + H+ + 4-hydroxy-2-methyl-3-oxo-4-farnesyl-3,4-dihydroquinoline-1-oxide (rxn52682)